A KEGG ortholog group

## Functional classification
- KEGG Orthology (KO) > Brite Hierarchies > Protein families: genetic information processing > Transcription factors
- Transcription factors > Eukaryotic type > Zinc finger > Cys2His2 SP/KLF family and related proteins

The ortholog described above: transcription factor Sp8
KEGG ortholog K09198
Symbol: SP8

## Genes in model organisms
- Homo sapiens (human): SP8
- Mus musculus (house mouse): Sp8
- Rattus norvegicus (rat): Sp8
- Danio rerio (zebrafish): sp8a, sp8b

## References
- Suske G et al. Mammalian SP/KLF transcription factors: bring in the family. Genomics 85:551-6 (2005) doi:10.1016/j.ygeno.2005.01.005
- Bouwman P and Philipsen S. Regulation of the activity of Sp1-related transcription factors. Mol Cell Endocrinol 195:27-38 (2002) doi:10.1016/S0303-7207(02)00221-6
- Safe S and Abdelrahim M. Sp transcription factor family and its role in cancer. Eur J Cancer 41:2438-48 (2005) doi:10.1016/j.ejca.2005.08.006
